MCRS1: pathway-derived functional interactions
Reactome functional interaction network. Organism: Homo sapiens.

- MCRS1 acts on [activation] CETN2, COPS2, COPS3, COPS4, COPS5, COPS6, COPS7A, COPS7B, COPS8, CUL4A, CUL4B, DDB1, DDB2, GPS1, RAD23B, RBX1, XPC.
- MCRS1 acts on [catalysis] H4C1.
- MCRS1 is acted on by [expression control] GABPA, NRF1.
- MCRS1 is functionally linked, without direction, to [same complex, shared input] HCFC1, KANSL1, KANSL2, KANSL3, KAT8, OGT, PHF20, PHF20L1, UCHL5, WDR5.
- MCRS1 is functionally linked, without direction, to [same complex] ACTB, ACTL6A, ACTR5, ACTR8, INO80, INO80B, INO80C, INO80D, INO80E, NFRKB, RUVBL1, TFPT, YY1.